type II site-specific deoxyribonuclease FokI (EC 3.1.21.4): catalytic mechanism

FokI is a member an unusual class of restriction enzymes that recognise a specific DNA sequence and cleave non-specifically a short distance away from that sequence. FokI consists of an N-terminal DNA recognition domain and a C-terminal cleavage domain.
Reference protein: Type II restriction enzyme FokI, fokIR (P14870) of Planomicrobium okeanokoites (Planococcus okeanokoites) (Flavobacterium okeanokoites)
Reaction: single-stranded DNA (CHEBI:9160) + water (CHEBI:15377) => 5'-end 2'-deoxyribonucleotide(2-) residue (CHEBI:136412) + 2'-deoxynucleoside 3'-monophosphate(2-) (CHEBI:131705) + hydron (CHEBI:15378)

Catalytic residues:
- Asp454 (Asp450 in PDB 2fok chain A, CATH 3.40.91.30): metal ligand
- Asp471 (Asp467 in PDB 2fok chain A, CATH 3.40.91.30): metal ligand
- Lys473 (Lys469 in PDB 2fok chain A, CATH 3.40.91.30): electrostatic stabiliser, modifies pKa

Mechanism proposal 1 (rating 3 of 3): There is little currently known about the exact mechanism of DNA cleavage. Kinetic studies have shown a cooperative second-order cleavage mechanism. Based on other enzymes that perform similar chemistry, it is assumed that the lysine residue activates the water molecule and the acidic residues form part of the metal binding site(s).
Step 1. 
References: The reaction mechanism of FokI excludes the possibility of targeting zinc finger nucleases to unique DNA sites. (PMID:21428944); An EM view of the FokI synaptic complex by single particle analysis. (PMID:17524420); Structure of the multimodular endonuclease FokI bound to DNA. (PMID:9214510); Structure of FokI has implications for DNA cleavage (PMID:9724743)
